KLRC1+KLRD1
Organism: Homo sapiens
Identifier: complex of P26715_Q13241

Regulation collected from pathway and interaction resources:
1. HLA-E (HLA class I histocompatibility antigen, alpha chain E) acts on KLRC1+KLRD1 [CellChatDB, CellPhoneDB, HPMR, ICELLNET; PMID 28484462, 15728498, 24223577, 9486650, 11513152, 15771571, 20567250]

Intercellular roles and location: adhesion, cell adhesion, cell surface, extracellular, plasma membrane, plasma membrane transmembrane, receptor, transmembrane